A compound

## Properties
Formula: C19H15N4. Cl
Exact mass: 334.0985
Mol weight: 334.80

Name of this compound: Triphenyltetrazolium chloride
KEGG compound C11305
Also called: 2,3,5-Triphenyltetrazolium chloride

## Cross-references
CAS: 298-96-4
PubChem: 13480
ChEBI: 78019
J-GLOBAL: J262.917H
